SynGO synapse annotation of Grm3
Organism: Mus musculus
Type: Gene Ontology causal activity model
Rationale: A new antibody (Y33) was raised against the C-terminal portion of mGluR3 which is distinct from mGluR2 in an effort to create an antobidy that was specific for only mGluR3. However slight cross-reactivity with mGluR2 was observed (see Fig. 1) so analysis was done in mGluR2 deficient mice (see FIg. 2). Sections of both wild-type and mGluR2 deficient mouse brain were images using EM using either the immunoperoxidase of immunogold methods. mGluR3 was observed in the plasma membrane of the extrasynaptic space on the presynaptic and postsynaptic side of the noted synapses (Fig. 8,11,12). However, small amounts were present in both the pre and post synaptic regions. 20/11/2017 Pim - Based on the known transmembrane topology of the protein, the "integral component of ... membrane" term was chosen.. Experimental description: Materials & Methods: A total of eight adult male wild-type mice (BALB/c, Oriental Bioservice, Kyoto, Japan) and eight adult male mGluR2-deficient mice (Yokoi et al., 1996), weighing 25-30 g, were used in the present study
Gene products: Grm3

Annotated activities:
1. activity of Grm3 [electron microscopy, immunodetection assay: PMID 11591452]
   occurs in: postsynaptic membrane (part of glutamatergic synapse (part of caudate-putamen)) [PMID 11591452]
2. activity of Grm3 [electron microscopy, immunodetection assay: PMID 11591452]
   occurs in: postsynaptic membrane (part of glutamatergic synapse (part of hippocampal formation)) [PMID 11591452]
3. activity of Grm3 [electron microscopy, immunodetection assay: PMID 11591452]
   occurs in: postsynaptic membrane (part of glutamatergic synapse (part of dorsal plus ventral thalamus)) [PMID 11591452]